Reaction: arabidiol (MNXM5062) = (S)-2,3-epoxysqualene (MNXM727928) + H2O (WATER)
Mass and charge balanced.
Compounds:
- arabidiol (MNXM5062; chebi:62417), C30H52O2, charge 0, SMILES CC(C)=CCC/C(C)=C/CC[C@@](C)(O)[C@@H]1CC[C@H]2[C@@]1(C)CC[C@H]1C(C)(C)[C@@H](O)CC[C@]21C
- (S)-2,3-epoxysqualene (MNXM727928; chebi:15441), C30H50O, charge 0, SMILES CC(C)=CCC/C(C)=C/CC/C(C)=C/CC/C=C(\C)CC/C=C(\C)CC[C@@H]1OC1(C)C
- H2O (WATER; mnx:WATER), H2O, charge 0, SMILES [H]O[H]

The same reaction in each source database:
- KEGG: Arabidiol <=> (S)-2,3-Epoxysqualene + H2O
- MetaCyc: arabidiol <= (3S)-2,3-epoxy-2,3-dihydrosqualene + H2O
- Rhea: arabidiol = (S)-2,3-epoxysqualene + H2O
- ModelSEED: Arabidiol = H2O + Squalene 2,3-oxide

Names: (S)-squalene-2,3-epoxide hydro-lyase (arabidiol forming); (3S)-2,3-epoxy-2,3-dihydrosqualene hydro-lyase (arabidiol forming); PEN1 (gene name); R09700; arabidiol synthase
EC numbers: 4.2.1.124 (arabidiol synthase)
Source identifiers: KEGG R09700, MetaCyc RXN-9684, Rhea 31035, ModelSEED rxn16546
MetaNetX MNXR113113
